Reaction: 2 Na(+) [side 1] + thymidine [side 1] = 2 Na(+) [side 2] + thymidine [side 2]
Mass and charge balanced. Transport between compartments.
Compounds:
- Na(+) (MNXM27; chebi:29101), Na, charge 1, SMILES [Na+]
- thymidine (MNXM420; chebi:17748), C10H14N2O5, charge 0, SMILES CC1=CN([C@H]2C[C@H](O)[C@@H](CO)O2)C(=O)NC1=O

The same reaction in each source database:
- BiGG: 2 Sodium [cytosol] + Thymidine C10H14N2O5 [cytosol] = 2 Sodium [extracellular] + Thymidine C10H14N2O5 [extracellular]
- Rhea: thymidine(out) + 2 Na(+)(out) = thymidine(in) + 2 Na(+)(in)
- VMH: 2 Sodium [extracellular] + Thymidine [extracellular] => 2 Sodium [cytosol] + Thymidine [cytosol]

Names: Thymidine transport (1:2 Na/Thymd cotransport)

Source identifiers: BiGG THMDt5, Rhea 69899, VMH THMDt5le
MetaNetX MNXR104820
